MNXR192583: Diphosphoinositol-pentakisphosphate kinase

Reaction: 5-diphospho-1D-myo-inositol 1,2,3,4,6-pentakisphosphate (MNXM1102135) + ATP (MNXM3) = a bis(diphospho)-1D-myo-inositol tetrakisphosphate (MNXM1105801) + ADP (MNXM40333)
Mass and charge balanced.
EC numbers: 2.7.4; 2.7.4.24 (diphosphoinositol-pentakisphosphate 1-kinase)

The same reaction in each source database:
- MetaCyc RXN3O-347: ATP + a diphospho-1D-myo-inositol pentakisphosphate = ADP + a bis(diphospho)-1D-myo-inositol tetrakisphosphate
- ModelSEED rxn38852 (Diphosphoinositol-pentakisphosphate kinase; 2.7.4.24-RXN.c.chlamyexp.5-DIPHOSPHO-1D-MYO-INOSITOL-12346P): ATP + 5-PP-InsP5 = ADP + Bisdiphospho-myo-inositol-polyphosphates
- ModelSEED rxn44813: ATP + CPD-11933 = ADP + Bisdiphospho-myo-inositol-polyphosphates
